MIBiG BGC0003269: Albofungin, Chloroalbofungin, Bromoalbofungin

Organism: Streptomyces tumemacerans JCM5050 (NCBI taxon 2969889)
Biosynthetic class: PKS, Type II
Locus: ON399210.1, positions 1-62222. Evidence linking the locus to the compound: Heterologous expression [doi:10.1128/aem.00806-22]
Annotation: completeness unknown, quality questionable.

Compounds
- Albofungin: C27H24N2O9, 520.1500 Da; SMILES O[C@H](CC[C@@H]1OC)C2=C1OC3=C(OCO4)C([C@H]4C5)=C(C(O)=C3C2=O)C6=C5C=C(C=C(C)N(N)C7=O)C7=C6O; bioactivity: Antibiotic (antibacterial), Other; structure evidence: NMR [doi:10.1128/aem.00806-22]; Mass spectrometry [doi:10.1128/aem.00806-22]; database ids npatlas:NPA010916
- Chloroalbofungin: C27H23ClN2O9, 554.1100 Da; SMILES O[C@H](CC[C@@H]1OC)C2=C1OC3=C(OCO4)C([C@H]4C5)=C(C(O)=C3C2=O)C6=C5C=C(C(Cl)=C(C)N(N)C7=O)C7=C6O; bioactivity: Antibiotic (antibacterial), Other; structure evidence: NMR [doi:10.1128/aem.00806-22]; Mass spectrometry [doi:10.1128/aem.00806-22]; database ids pubchem:5748379
- Bromoalbofungin: C27H23BrN2O9, 598.0600 Da; SMILES O[C@H](CC[C@@H]1OC)C2=C1OC3=C(OCO4)C([C@H]4C5)=C(C(O)=C3C2=O)C6=C5C=C(C(Br)=C(C)N(N)C7=O)C7=C6O; bioactivity: Antibiotic (antibacterial), Other; structure evidence: NMR [doi:10.1128/aem.00806-22]; Mass spectrometry [doi:10.1128/aem.00806-22]

References: doi:10.1128/aem.00806-22